Automatic matches of the figure's words to Homo sapiens gene names (unchecked): MYD88, TIRAP, TLR2, TRAF6, TNF

Caption: Activation of TLR2 signaling pathway by bacterial lipoproteins (BLPs). The TLR2 signaling pathway is triggered by TLR2 forming heterodimers with TLR1 or TLR6 upon binding bacterial lipoproteins, recruiting adaptor proteins like MyD88 and TIRAP. This activates IRAKs and downstream NF-κB, driving pro-inflammatory cytokine production (created in https://BioRender.com—accessed on 15 November 2024)
Paper: Lipoprotein Signal Peptide as Adjuvants: Leveraging Lipobox-Driven TLR2 Activation in Modern Vaccine Design. Muhammad Umar, et al. Vaccines (Basel). 2025 Jan;13(1). PMC11769378, F3
Pathway figure: Activation of TLR2 signaling pathway by bacterial lipoproteins (BLPs)
